Pathway: COVID-19 Causal Network (part 3 of 3)
Organism: Homo sapiens
SIGNOR pathway: SIGNOR-CCN

Causal relations, from stimulus to outcome:
1. Viral_dsRNA (stimulus) up-regulates DDX1 (indirect).
  Evidence (PMID 21703541; Mus musculus): We demonstrated here that DDX1-DDX21-DHX36 represents a dsRNA sensor that uses the adaptor molecule TRIF to activate the NF-κB pathway and type I IFN responses in dendritic cells. Our study suggests that the DDX1-DDX21-DHX36 complex represents this missing poly I:C sensor, which uses DDX1 to bind poly I:C and uses DDX21 and DXH36 to bind TRIF. Poly I:C is a synthetic form of RNA that mimics double-stranded viral RNA.
2. Viral_dsRNA (stimulus) up-regulates DDX58.
  Evidence (PMID 19052324; Homo sapiens): Initially, RIG-I and MDA5 sense dsRNA in the cytoplasm, produced as a by-product of RNA virus replication.Once one or both of these sensors are activated, they interact with a mitochondrial membrane protein called MAVS (mitochondrial antiviral) (also called IPS1, Cardif, and VISA). They signal to the mitochondrial membrane protein MAVS, which in turn activates the kinases TBK1 and IKKɛ.
3. DDIT3 (DNA damage-inducible transcript 3 protein) [nuclear factor] up-regulates Apoptosis (phenotype) (indirect).
  Evidence (PMID 31226023; Homo sapiens): ATF4 also induces another bZIP protein C/EBP-homologous protein (CHOP), which is responsible for triggering apoptosis in cells under prolonged ER stress. ATF4 and CHOP further induce growth arrest and DNA damage–inducible protein 34 (GADD34),a regulatory subunit of protein phosphatase 1 (PP1) that dephosphorylates eIF2α. This negative feedback mechanism enables protein synthesis to resume after resolution of ER stress.
4. DDIT3 [nuclear factor] increases the expression of PPP1R15A by transcriptional regulation.
  Evidence (PMID 31226023; Homo sapiens): ATF4 also induces another bZIP protein C/EBP-homologous protein (CHOP), which is responsible for triggering apoptosis in cells under prolonged ER stress. ATF4 and CHOP further induce growth arrest and DNA damage–inducible protein 34 (GADD34),a regulatory subunit of protein phosphatase 1 (PP1) that dephosphorylates eIF2α. This negative feedback mechanism enables protein synthesis to resume after resolution of ER stress.
5. IRF3 (Interferon regulatory factor 3) [nuclear factor] increases the expression of Interferon-type-I (protein family) [extracellular] by transcriptional regulation (indirect).
  Evidence (PMID 20610653; Mus musculus): Type 1 IFNs are induced in a cell type-specific manner through Toll-like receptor and RIG-I-like receptor pathways, both of which activate interferon regulatory factors (IRFs) and nuclear factor _B (NF-_B) transcription factors.
6. IRF3 [nuclear factor] up-regulates Immune_response (phenotype) (indirect).
  Evidence (PMID 12692549; Homo sapiens): The transcription factors interferon regulatory factor 3 (IRF3) and NF-B are required for the expression of many genes involved in the innate immune response.
7. NfKb-p65/p50 (complex: NFKB1, RELA) [nuclear factor] increases the expression of Interferon-type-I (protein family) [extracellular] by transcriptional regulation (indirect).
  Evidence (PMID 20610653; Mus musculus): Type 1 IFNs are induced in a cell type-specific manner through Toll-like receptor and RIG-I-like receptor pathways, both of which activate interferon regulatory factors (IRFs) and nuclear factor _B (NF-_B) transcription factors.
8. NfKb-p65/p50 (complex) [nuclear factor] increases the expression of CCL2 [extracellular] by transcriptional regulation (indirect).
  Evidence (PMID 20219869; Homo sapiens, skeletal muscle): Once in the nucleus, NF-kB can induce the transcription of iNOS, TNF-alpha, and IL-1, which may then promote further NF-kB activation, as well as elevate the expression of other inflammatory mediators such as CCL2 and IL-6.
9. NfKb-p65/p50 (complex) [nuclear factor] increases the expression of TNF [extracellular] by transcriptional regulation (indirect).
  Evidence (PMID 20219869; Homo sapiens, skeletal muscle): Once in the nucleus, NF-kB can induce the transcription of iNOS, TNF-alpha, and IL-1, which may then promote further NF-kB activation, as well as elevate the expression of other inflammatory mediators such as CCL2 and IL-6.
10. NfKb-p65/p50 (complex) [nuclear factor] down-regulates Apoptosis (phenotype) (indirect).
  Evidence (PMID 22021368; Homo sapiens): Once genetic mutation of AML1 occurs in hematopoietic cells, aberrant activation of NF-κB signaling exerts antiapoptotic and proliferation-promoting effects via activation of BCL-XL or JUNB.
11. NfKb-p65/p50 (complex) [nuclear factor] up-regulates Inflammation (phenotype) (indirect).
  Evidence (PMID 24168260; Homo sapiens): NF-κB, which can be activated by mitogen-activated protein kinases (MAPKs) (12), is responsible for the transcription of inflammatory factors and profibrotic cytokines, which promote an inflammatory response and fibrosis
  Evidence (PMID 20457564; Homo sapiens): The nuclear factor NF-kappaB pathway has long been considered a prototypical proinflammatory signaling pathway, largely based on the role of NF-kappaB in the expression of proinflammatory genes including cytokines, chemokines, and adhesion molecules.
12. NfKb-p65/p50 (complex) [nuclear factor] up-regulates Fibrosis (phenotype) (indirect).
  Evidence (PMID 24168260; Homo sapiens): NF-κB, which can be activated by mitogen-activated protein kinases (MAPKs) (12), is responsible for the transcription of inflammatory factors and profibrotic cytokines, which promote an inflammatory response and fibrosis
13. NfKb-p65/p50 (complex) [nuclear factor] increases the expression of NLRP3 inflammasome (complex) by transcriptional regulation (indirect).
  Evidence (PMID 28531279; Homo sapiens): The activation of NLRP3 inflammasomes in macrophages requires two stimuli. The first signal, called priming, is provided by an inflammatory stimulus such as TLRs and TNF-α receptor (TNFR) that leads to NF-κB-mediated NLRP3 expression and post-translational modifications of NLRP3
14. NfKb-p65/p50 (complex) [nuclear factor] up-regulates Immune_response (phenotype) (indirect).
  Evidence (PMID 12692549; Homo sapiens): The transcription factors interferon regulatory factor 3 (IRF3) and NF-B are required for the expression of many genes involved in the innate immune response.
15. AP1 (complex: FOS, JUN) [nuclear factor] up-regulates the activity of CCL2 [extracellular] by transcriptional regulation.
  Evidence (PMID 21561061; Homo sapiens): 3b Potentiates AP-1-Dependent MCP-1 Promoter Activity
16. AP1 (complex) [nuclear factor] up-regulates Proliferation (phenotype) (indirect).
  Evidence (PMID 9878062; Homo sapiens): AP‐1 proteins, including c‐Fos and c‐Jun, are prominent nuclear targets of growth factor induced signaling, making AP‐1 a candidate nuclear effector of growth factor induced proliferation.
17. AP1 (complex) [nuclear factor] up-regulates the activity of Immune_response (phenotype) (indirect).
  Evidence (PMID 31340499; Homo sapiens): AP-1 Transcription Factors as Regulators of Immune Responses in Cancer
  Evidence (PMID 21561061; Homo sapiens): AP-1 regulates transcription of many genes involved in viralpathogenesis, including pro-inflammatory and antiviral cytokineslike IL-6,33IL-8,34RANTES,35MCP-1,19interferons,9etc., thatare characteristic of an infection. SARS pathology is the result ofan exacerbated pro-inflammatory immune response by cytokinesin the lungs of patients and in infected animal models.
18. AP-2/clathrin vescicle (complex: 1-phosphatidyl-1D-myo-inositol 4,5-bisphosphate, CLTA, CLTB, CLTCL1, CLTC, AP-2 complex) [receptor] up-regulates Receptor_mediated_ endocytosis (phenotype) (indirect).
  Evidence (PMID 17522231): These results suggest that when SARS-CoV binds ACE2 it is internalized and penetrates early endosomes in a clathrin-dependent manner  The clathrin-dependent endocytosis is initiated by the binding of adaptor protein 2 (AP2) complexes to the cytoplasmic tail of the cell-surface receptors, which recruits clathrins
19. APAF1 (Apoptotic protease-activating factor 1) up-regulates the activity of CASP9 by binding.
  Evidence (PMID 15829969; Homo sapiens): During apoptosis, Apaf-1 binds to cytochrome c and in the presence of ATP/dATP forms an apoptosome, leading to the recruitment and activation of the initiator caspase, caspase-9 .
20. MAP2K7 (Dual specificity mitogen-activated protein kinase kinase 7) up-regulates MAPK8 by phosphorylation at Tyr185 (TSFMMTPyVVTRYYR), Thr183 (AGTSFMMtPYVVTRY).
  Evidence (PMID 9312068; Homo sapiens): Jnk is activated by jnk-activating kinase 1 (jnkk1), a dual specificity protein kinase that phosphorylates jnk on threonine 183 and tyrosine 185 residues.
21. MAP3K7 (Mitogen-activated protein kinase kinase kinase 7) up-regulates the activity of IKK-complex (complex) by phosphorylation.
  Evidence (PMID 21232017; Homo sapiens): Tak1 become activated and then phosphorilates and activates ikk2 whic in turn now phosphorylates ikba, marking it for k48-ubiquitination and proteasomal degradation.
22. MAP3K7 up-regulates the activity of MAP2K3 by phosphorylation.
  Evidence (PMID 17299140; Mus musculus): Taken together, our data indicate that TAK1 and TAB1 play a pivotal role as upstream signal transducers activating the MKK3-p38 MAPK signaling cascade that leads to the induction of type I collagen expression by TGF-beta(1). In addition, our findings also suggest that TAK1 has a novel function in regulation of the steady-state protein levels of MKK3 and p38 MAPK.
23. PPP1R15A (Protein phosphatase 1 regulatory subunit 15A) up-regulates the activity of PPP1CC by binding.
  Evidence (PMID 27629041; Homo sapiens): Dephosphorylation of eIF2α is central to ISR signal termination to restore protein synthesis and normal cell functioning 15. It is mediated by protein phosphatase 1 (PP1) complex that recruits a PP1 catalytic subunit (PP1c) and one of the two regulatory subunits. In mammals, phosphatase activity is regulated by either PPP1R15A (also known as growth arrest and DNA damage‐inducible protein, GADD34), which is induced as part of the ISR. the GADD34–PP1 complex acts as an important negative feedback loop to restore protein synthesis once the ER stress has been resolved, and as such aids in cell survival
24. DDX58 (Antiviral innate immune response receptor RIG-I) up-regulates the activity of MAVS by binding.
  Evidence (PMID 19052324; Homo sapiens): Initially, RIG-I and MDA5 sense dsRNA in the cytoplasm, produced as a by-product of RNA virus replication.Once one or both of these sensors are activated, they interact with a mitochondrial membrane protein called MAVS (mitochondrial antiviral) (also called IPS1, Cardif, and VISA). They signal to the mitochondrial membrane protein MAVS, which in turn activates the kinases TBK1 and IKKɛ.
25. EIF2S1 (Eukaryotic translation initiation factor 2 subunit 1) up-regulates Protein_synthesis (phenotype) (indirect).
  Evidence (PMID 31226023; Homo sapiens): Activated PERK phosphorylates the α subunit of eukaryotic initiation factor 2 (eIF2α), which inhibits the conversion of inactive GDP-bound eIF2α back to the active GTP-bound form, thereby suppressing translation initiation.The resulting global attenuation of protein synthesis reduces the ER protein influx and allows the ER to reprogram for preferential expression of UPR genes.
  Evidence (PMID 11381086; Homo sapiens): Translation initiation is inhibited in cells exposed to different stressful conditions. The phosphorylation of the α subunit of eukaryotic translation initiation factor 2 (eIF2α) plays an important role in this stereotyped response, and is mediated by distinct kinases that are activated by specific stress signals. When phosphorylated on serine 51, eIF2α binds to and inhibits the guanine nucleotide exchange factor, eIF2B. The latter is required for the formation of the eukaryotic translational preinitiation complexes, and its sequestration in an inactive complex with phosphorylated eIF2α inhibits the initiation step of protein synthesis.
26. EIF2S1 down-regulates the quantity of ATF4 [nuclear factor] by transcriptional regulation.
  Evidence (PMID 27629041; Homo sapiens): ER stress, viral infection, and other cellular stress signals activate PERK, PKR, HRI, and GCN2 kinases that converge on phosphorylation of eIF2alpha, the core of ISR. This leads to global attenuation of Cap dependent translation while concomitantly initiates the preferential translation of ISR specific mRNAs, such as ATF4. ATF4 is the main effector of the ISR. eIF2alpha phosphorylation causes a reduction in global protein synthesis while allowing the translation of selected genes including activating transcription factor 4 (ATF4), aiding cell survival and recovery
27. BCL2 (Apoptosis regulator Bcl-2) down-regulates the activity of BAX by binding.
  Evidence (PMID 8183370; Homo sapiens, B-lymphocyte, lymphoma cell): Bcl-2 has the unique oncogenic role of extending cell survival by inhibiting a variety of apoptotic deaths. Bcl-2 exerts its action through heterodimerization with bax.
28. BCL2 down-regulates Apoptosis (phenotype) (indirect).
  Evidence (PMID 1286168; Homo sapiens): Bcl-2 functions to inhibit apoptosis in a variety of in vitro and in vivo experiments, suggesting interference with a central mechanism of apoptosis
29. PABPC1 (Polyadenylate-binding protein 1) up-regulates the activity of EIF4E by binding.
  Evidence (PMID 30209168; Homo sapiens): The binding of PABP to mRNA poly(A) tails is followed by interactions with eukaryotic initiation factor (eIF4G) and other translation factors, including eIF4E, to constitute a translation initiation complex, which mediates cellular mRNA circularization and enhances cap-dependent translation by facilitating ribosome recycling
30. XBP1 (X-box-binding protein 1) down-regulates Unfolded_Proteins (stimulus) (indirect).
  Evidence (PMID 15598891; Homo sapiens): ATF6 and XBP1 are transcription factors activated specifically in response to endoplasmic reticulum (ER) stress. Three cis-acting elements capable of binding to ATF6, XBP1 or both have been identified to date, namely ER stress-response element (ERSE), unfolded protein response element (UPRE) and ERSE-II. ERSE controls the expression of ER-localized molecular chaperones such as BiP that can refold unfolded proteins in the ER; transcription from ERSE is fully activated by ATF6 even in the absence of XBP1. In contrast, transcription from UPRE depends solely on XBP1 and it has been suggested that UPRE may control the expression of components of the ER-associated degradation system that can degrade unfolded proteins in the ER.
31. ATF6 (Cyclic AMP-dependent transcription factor ATF-6 alpha) increases the expression of DDIT3 [nuclear factor] by transcriptional regulation.
  Evidence (PMID 31226023; Homo sapiens): Apart from ER protein chaperones, ATF6 also induces the expression of CHOP and XBP1, thereby connecting the three UPR branches into an integrated signaling network
32. ATF6 increases the expression of XBP1 by transcriptional regulation.
  Evidence (PMID 31226023; Homo sapiens): Apart from ER protein chaperones, ATF6 also induces the expression of CHOP and XBP1, thereby connecting the three UPR branches into an integrated signaling network
33. JAK1 (Tyrosine-protein kinase JAK1) up-regulates the activity of ISGF3 complex (complex) by phosphorylation.
  Evidence (PMID 15120645; Homo sapiens): Despite signaling through distinct receptor complexes, type I IFNs and IFN-lambda activate similar signaling events and biological activities, consistent with their common ability to mediate an antiviral state in cells (Fig. 6). In both cases, receptor engagement leads via the activation of the Jak kinases Jak1 and Tyk2 to the activation of the IFN-stimulated gene factor 3 (ISGF3) transcription complex, composed of latent transcriptional factors of the Signal Transducers and Activators of Transcription (STAT) family, Stat1 and Stat2, and of the interferon regulatory factor (IRF) IRF9 (ISGF3g or p48).
34. TYK2 (Non-receptor tyrosine-protein kinase TYK2) up-regulates the activity of ISGF3 complex (complex) by phosphorylation.
  Evidence (PMID 15120645; Homo sapiens): Despite signaling through distinct receptor complexes, type I IFNs and IFN-lambda activate similar signaling events and biological activities, consistent with their common ability to mediate an antiviral state in cells (Fig. 6). In both cases, receptor engagement leads via the activation of the Jak kinases Jak1 and Tyk2 to the activation of the IFN-stimulated gene factor 3 (ISGF3) transcription complex, composed of latent transcriptional factors of the Signal Transducers and Activators of Transcription (STAT) family, Stat1 and Stat2, and of the interferon regulatory factor (IRF) IRF9 (ISGF3g or p48).
35. CASP3 (Caspase-3) up-regulates the activity of CASP9 by cleavage at Asp330 (LRTFDQLdAISSLPT).
  Evidence (PMID 14585074; Homo sapiens): Active caspase-3 itself is able to process its upstream , caspase-8 and caspase-9, establishing a self-amplifying loop of caspase activation
  Evidence (PMID 15657060; Homo sapiens, U-937 cell): In turn, casp3 directs feedback cleavage of casp9 at asp-330 to generate p37 and p10 subunits.
36. CASP3 up-regulates the activity of BAD by cleavage.
  Evidence (PMID 15231831; Homo sapiens, neuron): Casp3 cleaves bad at asp-61. In addition, caspases convert bad(l) into a pro-death fragment that resembles the short splice variant.
37. CASP3 down-regulates the activity of PARP1 [nuclear factor] by cleavage.
  Evidence (PMID 11907276; Mus musculus, L-929 cell): Caspase-3 cleaves parp-1. During cd95-mediated apoptosis proteolytic inactivation of parp-1 by caspases prevents atp depletion and thereby ensures the execution of the apoptotic process
38. MAPK8 (Mitogen-activated protein kinase 8) up-regulates IRF3 [nuclear factor] by phosphorylation at Ser173 (PCPQPLRsPSLDNPT).
  Evidence (PMID 19153595; Homo sapiens): In this study, we show that another kinase, c-jun-nh(2)-terminal kinase (jnk), phosphorylates irf3 on its n-terminal serine 173 residuejnk1 can synergize the action of irf3(5d), but not the s173a-irf3(5d) mutant
39. CASP6 (Caspase-6) up-regulates the activity of N (Nucleoprotein, Severe acute respiratory syndrome-related coronavirus) by cleavage at Asp400 (VTLLPAAdMDDFSRQ), Asp403 (LPAADMDdFSRQLQN).
  Evidence (PMID 18155731; Chlorocebus aethiops, Vero cell): Caspase-6 is activated through the intrinsic pathway and mediates C-terminal cleavage of SARS-CoV N at residues 400 and 403
40. GRB2 (Growth factor receptor-bound protein 2) up-regulates the activity of SOS1 by relocalization.
  Evidence (PMID 10570290; Homo sapiens, U-937 cell; GRB2 associated guanine nucleotide exchange factor Sos activates Ras through the exchange of GDP for GTP): Grb2 binds and activates sos, which then activates ras, and this activates p110 independently of p85.
41. FADD (FAS-associated death domain protein) up-regulates the activity of CASP8 by binding.
  Evidence (PMID 11717445; Homo sapiens): Fadd recruits caspase-8 through homotypic interactions of death-effector domains (deds), leading to caspase-8 activation and apoptosis. In turn, fadd recruits the zymogen form of the apoptosis-initiating protease caspase-8, through homophilic interaction of death effector domains.
42. TRADD (Tumor necrosis factor receptor type 1-associated DEATH domain protein) up-regulates the activity of FADD by binding.
  Evidence (PMID 8565075; Homo sapiens, HEK-293 cell): The strong interaction between tradd and fadd occurs via their death domains.
  Evidence (PMID 18545270; Homo sapiens): Tradd recruits fadd
43. TICAM1 (TIR domain-containing adapter molecule 1) up-regulates the activity of RIPK1 by binding.
  Evidence (PMID 20404851; Homo sapiens): TRIF also recruits the adaptor RIP1 through the distinct RIP homotypic interaction motif. RIP1 undergoes K63-linked polyubiquitination after stimulation by TLR3 agonists, and this modification is required for NF-_B activation.
44. DDX1 (ATP-dependent RNA helicase DDX1) up-regulates the activity of DDX21 by binding.
  Evidence (PMID 21703541; Mus musculus): We demonstrated here that DDX1-DDX21-DHX36 represents a dsRNA sensor that uses the adaptor molecule TRIF to activate the NF-κB pathway and type I IFN responses in dendritic cells. Our study suggests that the DDX1-DDX21-DHX36 complex represents this missing poly I:C sensor, which uses DDX1 to bind poly I:C and uses DDX21 and DXH36 to bind TRIF. Poly I:C is a synthetic form of RNA that mimics double-stranded viral RNA.
45. BAD (Bcl2-associated agonist of cell death) down-regulates the activity of BCL2L1 by binding.
  Evidence (PMID 15694340; Homo sapiens, HEK-293 cell): Bad, however, bound tightly to bcl-2, bcl2l1, and bcl2l2
46. BAD down-regulates the activity of BCL2 by relocalization.
  Evidence (PMID 15694340; Homo sapiens, HEK-293 cell): Apoptosis is initiated when Bcl-2 and its prosurvival relatives are engaged by proapoptotic BH3-only proteins via interaction of its BH3 domain with a groove on the Bcl-2-like proteins. These interactions have been considered promiscuous, but our analysis of the affinity of eight BH3 peptides for five Bcl-2-like proteins has revealed that the interactions vary over 10,000-fold in affinity, and accordingly, only certain protein pairs associate inside cells. Bim and Puma potently engaged all the prosurvival proteins comparably. Bad, however, bound tightly to Bcl-2, Bcl-xL, and Bcl-w but only weakly to A1 and not to Mcl-1.
47. MYD88 (Myeloid differentiation primary response protein MyD88) up-regulates the activity of TRAF3 by binding.
  Evidence (PMID 16306937; Mus musculus, myeloid cell line): Using MyD88 as a prototypical adaptor, we identified TNF receptor-associated factor 3 (TRAF3) as a new component of TIR signalling complexes that is recruited along with TRAF6.
48. MYD88 up-regulates the activity of TRAF6 by binding.
  Evidence (PMID 28404732; Homo sapiens): In innate immunity, nearly all Toll-like receptors (TLRs), as well as the receptors of the interleukin 1 (IL-1) family of cytokines, initiate signaling by recruiting the adaptor protein MyD88. This is followed by the interaction of IL-1-receptor (IL-R)-associated kinase 4 (IRAK4) with MyD88 and then the interaction of other IRAK family members with IRAK4, to form an oligomeric complex, termed the Myddosome (8, 9). IRAK1 and IRAK2 can then interact with TRAF6 (10, 11) and induce TRAF6 dimerization (12), which triggers the activation of its E3 ligase activity
49. G3BP2 (Ras GTPase-activating protein-binding protein 2) up-regulates the activity of G3BP1 by binding.
  Evidence (PMID 23279204; Homo sapiens, HEK-293 cell): Ras-GTPase-activating protein SH3 domain-binding protein 1 (G3BP1) is a component of SGs that initiates the assembly of SGs by forming a multimer. In this study, we examined the role of G3BP2, a close relative of G3BP1, in SG formation. Although single knockdown of either G3BP1 or G3BP2 in 293T cells partially reduced the number of SG-positive cells induced by arsenite, the knockdowns of both genes significantly reduced the number. G3BP2 formed a homo-multimer and a hetero-multimer with G3BP1. Moreover, like G3BP1, the overexpression of G3BP2 induced SGs even without stress stimuli.
50. G3BP2 up-regulates Stress_granules (phenotype) (indirect).
  Evidence (PMID 23279204; Homo sapiens, HEK-293 cell): Ras-GTPase-activating protein SH3 domain-binding protein 1 (G3BP1) is a component of SGs that initiates the assembly of SGs by forming a multimer. In this study, we examined the role of G3BP2, a close relative of G3BP1, in SG formation. Although single knockdown of either G3BP1 or G3BP2 in 293T cells partially reduced the number of SG-positive cells induced by arsenite, the knockdowns of both genes significantly reduced the number. G3BP2 formed a homo-multimer and a hetero-multimer with G3BP1. Moreover, like G3BP1, the overexpression of G3BP2 induced SGs even without stress stimuli.
51. G3BP2 down-regulates the activity of NFKBIA by relocalization.
  Evidence (PMID 10969074; Homo sapiens, HeLa cell): IkappaBalpha interacts with G3BP2 both in vivo and in vitrothrough the IkappaBalpha CRS. Overexpression of G3BP2 directly promotes retention of IkappaBalpha in the cytoplasm.
52. IKK-complex (complex: IKBKB, CHUK, IKBKG) up-regulates NfKb-p65/p50 (complex) [nuclear factor] by phosphorylation.
  Evidence (PMID 19609947; Homo sapiens, HEK-293 cell): Our data suggest that the stimulation of nfkb by akt is dependent on the phosphorylation of p65 at s534, mediated by ikk (ikb kinase) alfa and beta.
53. PI3K (complex: PIK3R1, PIK3CA) up-regulates the activity of AKT (protein family) by phosphorylation.
  Evidence (PMID 15526160; Homo sapiens): C-Kit promotes survival via PI3-kinase-dependent activation of Akt and phosphorylation of Bad, a pro-apoptotic molecule, at S136 in vivo.
54. NLRP3 inflammasome (complex: CASP1, NLRP3, PYCARD) up-regulates Inflammation (phenotype) (indirect).
  Evidence (PMID 32133002; Homo sapiens): Both the NLRP3 inflammasome activation and the subsequent inflammation play significant roles in defending against viral infections. However, aberrant NLRP3 inflammasome activation or chronic inflammation can also lead to severe pathological injury. Accordingly, activation of the NLRP3 inflammasome and its associated inflammation is a double-edged sword for host to defense viral infection. Modulating the NLRP3 inflammasome activity can prove to be a promising strategy for the intervention of viral diseases.
55. NLRP3 inflammasome (complex) up-regulates the activity of Caspase 1 complex (complex) by cleavage.
  Evidence (PMID 30288079): Canonical inflammasomes form activation platforms for caspase-1. Their assembly depends on some dedicated cytosolic PRRs from the nucleotide-binding domain leucin-rich repeat (NLR) family including NLR and pyrin domain containing receptor 1 (NLRP1), NLRP3, and NLR and caspase recruitment domain containing receptor 4 (NLRC4); the AIM2-like receptors (ALR) family including absent in melanoma 2 (AIM2); or the tripartite motif (TRIM) family including pyrin.
56. Stress_granules (phenotype) down-regulates Apoptosis (phenotype) (indirect).
  Evidence (PMID 27920254; Homo sapiens): Stress granules (SGs) are large macromolecular aggregates that contain translation initiation complexes and mRNAs. Stress granule formation coincides with translational repression, and stress granules actively signal to mediate cell fate decisions by signaling to the translation apparatus to (i) maintain translational repression, (ii) mount various transcriptional responses, including innate immunity, and (iii) repress apoptosis.
57. Stress_granules (phenotype) down-regulates Protein_synthesis (phenotype) (indirect).
  Evidence (PMID 27920254; Homo sapiens): Stress granules (SGs) are large macromolecular aggregates that contain translation initiation complexes and mRNAs. Stress granule formation coincides with translational repression, and stress granules actively signal to mediate cell fate decisions by signaling to the translation apparatus to (i) maintain translational repression, (ii) mount various transcriptional responses, including innate immunity, and (iii) repress apoptosis.
58. Stress_granules (phenotype) up-regulates Immune_response (phenotype) (indirect).
  Evidence (PMID 27920254; Homo sapiens): Stress granules (SGs) are large macromolecular aggregates that contain translation initiation complexes and mRNAs. Stress granule formation coincides with translational repression, and stress granules actively signal to mediate cell fate decisions by signaling to the translation apparatus to (i) maintain translational repression, (ii) mount various transcriptional responses, including innate immunity, and (iii) repress apoptosis.
59. ATF2 (Cyclic AMP-dependent transcription factor ATF-2) [nuclear factor] up-regulates IL6 [extracellular] by transcriptional regulation (indirect).
  Evidence (PMID 20086235; Homo sapiens, macrophage): JNK phosphorylates proteins that are part of AP-1, in particular c-Jun and activating transcription factor 2 (ATF-2). With dominant-negative mutants, antisense RNA, inhibitors, and genetic ablation, it has been shown that JNK and c-Jun play a major role in IL-1–induced expression of genes encoding IL-6 and IL-8 and other IL-1–responsive genes
60. ATF2 [nuclear factor] up-regulates Proliferation (phenotype) (indirect).
  Evidence (PMID 22685333): ATF2 contributes to global transcription and the DNA damage response, in addition to specific transcriptional activities that are related to cell development, proliferation and death.
61. SMAD3/SMAD4 (complex: SMAD3, SMAD4) [nuclear factor] increases the expression of BCL2L11 by transcriptional regulation (indirect).
  Evidence (PMID 17960585; Homo sapiens): Transforming growth factor-beta (TGF-beta) signaling is known to depend on the formation of Smad2/3-Smad4 transcription regulatory complexes. Functional analysis revealed that Smad3 and Smad4 were the predominant mediators of TGF-beta-induced apoptosis in Hep3B cells. We provide evidence that up-regulation of Bcl-2-interacting mediator of cell death (Bim), under the transcriptional control of Smad3-Smad4 signaling, is crucial to TGF-beta-induced apoptosis in Hep3B cells.
62. NFKBIA (NF-kappa-B inhibitor alpha) down-regulates the activity of NfKb-p65/p50 (complex) [nuclear factor] by binding.
  Evidence (PMID 9914500; Homo sapiens): In nonstimulated cells, nf-kappab is present in the cytosol where it is complexed to its inhibitor ikappab however, we found that only one of the activities, namely the ikk1/2 complex, exists as a pre-assembled kinase-substrate complex in which the ikks are directly or indirectly associated with several nf-kappab-related and ikappab-related proteins: rela, relb, crel, p100, p105, ikappa balpha, ikappa bbeta and ikappa bepsilon.
63. PPP1CC (Serine/threonine-protein phosphatase PP1-gamma catalytic subunit) up-regulates the activity of EIF2S1 by dephosphorylation.
  Evidence (PMID 27629041; Homo sapiens): Dephosphorylation of eIF2α is central to ISR signal termination to restore protein synthesis and normal cell functioning. It is mediated by protein phosphatase 1 (PP1) complex that recruits a PP1 catalytic subunit (PP1c) and one of the two regulatory subunits. In mammals, phosphatase activity is regulated by either PPP1R15A (also known as growth arrest and DNA damage‐inducible protein, GADD34), which is induced as part of the ISR. the GADD34–PP1 complex acts as an important negative feedback loop to restore protein synthesis once the ER stress has been resolved, and as such aids in cell survival
64. MAP2K3 (Dual specificity mitogen-activated protein kinase kinase 3) up-regulates the activity of p38 (protein family) by phosphorylation.
  Evidence (PMID 7839144; Chlorocebus aethiops, COS-7 cell): Two human MAP kinase kinases (MKK3 and MKK4) were cloned that phosphorylate and activate p38 MAP kinase.
65. N (Nucleoprotein, Severe acute respiratory syndrome-related coronavirus) increases the expression of SERPINE1 [extracellular] by transcriptional regulation (indirect).
  Evidence (PMID 18055455; Homo sapiens): In this study, we demonstrate that SARS-associated coronavirus (SARS-CoV) nucleocapsid (N) protein potentiates transforming growth factor-beta (TGF-beta)-induced expression of plasminogen activator inhibitor-1 but attenuates Smad3/Smad4-mediated apoptosis of human peripheral lung epithelial HPL1 cells.
66. N (Nucleoprotein, Severe acute respiratory syndrome-related coronavirus) down-regulates the activity of NfKb-p65/p50 (complex) [nuclear factor] (indirect).
  Evidence (PMID 17108024; Homo sapiens): The data presented here indicate that N protein inhibits interferon production, while ORF 3b and ORF 6 proteins are able to inhibit both interferon production and interferon signaling. IRF-3 activation is inhibited in cells that express ORF 3b, ORF 6, or N protein, and NF-κB is inhibited in cells expressing N protein.
67. N (Nucleoprotein, Severe acute respiratory syndrome-related coronavirus) up-regulates Apoptosis (phenotype) (indirect).
  Evidence (PMID 16845612; Homo sapiens, lung fibroblast cell line): Co-transfection of M and N enhances the induction of apoptosis by M or N alone, which also suggests that the structural proteins of SARS-CoV may play an important role not only in the process of invasion but also in the pathogenetic process in cells.
  Evidence (PMID 17453707; Chlorocebus aethiops, COS-1 cell): SARS-CoV Nucleocapsid Protein Induced Apoptosis of COS-1 Mediated by the Mitochondrial Pathway
  Evidence (PMID 15294014; Chlorocebus aethiops, COS-1 cell): In the present paper, we show that SARS-CoV N is capable of inducing apoptosis of COS-1 monkey kidney cells in the absence of growth factors by down-regulating ERK (extracellular-signal-regulated kinase), up-regulating JNK (c-Jun N-terminal kinase) and p38 MAPK (mitogen-activated protein kinase) pathways, and affecting their downstream effectors.
68. N (Nucleoprotein, Severe acute respiratory syndrome-related coronavirus) up-regulates the activity of p38 (protein family) (indirect).
  Evidence (PMID 15294014; Chlorocebus aethiops, COS-7 cell): Furthermore, N expression up-regulated the activity of stress-activated protein kinases, namely the JNK and p38 MAPK pathways.
69. N (Nucleoprotein, Severe acute respiratory syndrome-related coronavirus) up-regulates the activity of JNK (protein family) (indirect).
  Evidence (PMID 15294014; Chlorocebus aethiops): Furthermore, N expression up-regulated the activity of stress-activated protein kinases, namely the JNK and p38 MAPK pathways.
70. N (Nucleoprotein, Severe acute respiratory syndrome-related coronavirus) down-regulates the activity of IRF3 [nuclear factor] (indirect).
  Evidence (PMID 17108024; Homo sapiens): The data presented here indicate that N protein inhibits interferon production, while ORF 3b and ORF 6 proteins are able to inhibit both interferon production and interferon signaling. IRF-3 activation is inhibited in cells that express ORF 3b, ORF 6, or N protein, and NF-κB is inhibited in cells expressing N protein.ORF 3b, ORF 6, and N proteins all effectively inhibit phosphorylation of IRF-3.SARS-CoV ORF 3b, ORF 6, and N proteins all inhibit activation of IRF-3 by phosphorylation and binding of IRF-3 to a promoter with IRF-3 binding sites.
71. N (Nucleoprotein, Severe acute respiratory syndrome-related coronavirus) up-regulates the activity of SMAD3 by binding.
  Evidence (PMID 18055455; Homo sapiens): In this study, we demonstrate that SARS-associated coronavirus (SARS-CoV) nucleocapsid (N) protein potentiates transforming growth factor-beta (TGF-beta)-induced expression of plasminogen activator inhibitor-1 but attenuates Smad3/Smad4-mediated apoptosis of human peripheral lung epithelial HPL1 cells. The promoting effect of N protein on the transcriptional responses of TGF-beta is Smad3-specific. N protein associates with Smad3 and promotes Smad3-p300 complex formation while it interferes with the complex formation between Smad3 and Smad4. These findings provide evidence of a novel mechanism whereby N protein modulates TGF-beta signaling to block apoptosis of SARS-CoV-infected host cells and meanwhile promote tissue fibrosis.
72. N (Nucleoprotein, Severe acute respiratory syndrome-related coronavirus) up-regulates the activity of AP1 (complex) [nuclear factor].
  Evidence (PMID 14623261; Homo sapiens): Taken together, we have shown that the coronavirus N protein can activate AP-1 signal transduction pathway.
73. N (Nucleoprotein, Severe acute respiratory syndrome-related coronavirus) down-regulates the quantity of SMAD3/SMAD4 (complex) [nuclear factor] by binding.
  Evidence (PMID 18055455; Homo sapiens, lung): In this study, we demonstrate that SARS-associated coronavirus (SARS-CoV) nucleocapsid (N) protein potentiates transforming growth factor-beta (TGF-beta)-induced expression of plasminogen activator inhibitor-1 but attenuates Smad3/Smad4-mediated apoptosis of human peripheral lung epithelial HPL1 cells. The promoting effect of N protein on the transcriptional responses of TGF-beta is Smad3-specific. N protein associates with Smad3 and promotes Smad3-p300 complex formation while it interferes with the complex formation between Smad3 and Smad4. These findings provide evidence of a novel mechanism whereby N protein modulates TGF-beta signaling to block apoptosis of SARS-CoV-infected host cells and meanwhile promote tissue fibrosis.
74. N (Nucleoprotein, Severe acute respiratory syndrome-related coronavirus) increases the expression of ATF2 [nuclear factor] by transcriptional regulation.
  Evidence (PMID 14623261; in vitro): The transcription factors c-Fos, FosB, CREB-1, and ATF2 were all activated by the addition of SARS-CoV N protein to the sample well
75. N (Nucleoprotein, Severe acute respiratory syndrome-related coronavirus) increases the expression of CREB1 [nuclear factor] by transcriptional regulation.
  Evidence (PMID 14623261; in vitro): The transcription factors c-Fos, FosB, CREB-1, and ATF2 were all activated by the addition of SARS-CoV N protein to the sample well
76. SOS1 (Son of sevenless homolog 1) up-regulates KRAS as a guanine nucleotide exchange factor.
  Evidence (PMID 25624485; Homo sapiens; Ras proteins bind GDP/GTP and possess intrinsic GTPase activity.): Because the KRAS-GDP to KRAS-GTP transition catalyzed by the GEF, son of sevenless 1 (SOS1), represents the rate-limiting step for nucleotide exchange, disrupting the activating SOS1/KRAS protein interaction has also been the focus of drug development efforts
77. RIPK1 (Receptor-interacting serine/threonine-protein kinase 1) up-regulates the activity of IKK-complex (complex) by binding.
  Evidence (PMID 10795740; Mus musculus, fibroblast): We found that TNF-R1-mediated IKK activation requires both RIP and TRAF2 proteins. Although TRAF2 or RIP can be independently recruited to the TNF-R1 complex, neither one of them alone is capable of transducing the TNF signal that leads to IKK activation
78. DDX21 (Nucleolar RNA helicase 2) up-regulates the activity of TICAM1 by binding.
  Evidence (PMID 21703541; Mus musculus): We demonstrated here that DDX1-DDX21-DHX36 represents a dsRNA sensor that uses the adaptor molecule TRIF to activate the NF-κB pathway and type I IFN responses in dendritic cells. Our study suggests that the DDX1-DDX21-DHX36 complex represents this missing poly I:C sensor, which uses DDX1 to bind poly I:C and uses DDX21 and DXH36 to bind TRIF. Poly I:C is a synthetic form of RNA that mimics double-stranded viral RNA.
79. ISGF3 complex (complex: STAT1, STAT2, IRF9) increases the expression of EIF2AK2 by transcriptional regulation (indirect).
  Evidence (PMID 27712625; Homo sapiens): The activated kinases then phosphorylate the signal transducers and transcription factors STAT1 and STAT2, which form a complex with IRF9 (ISGF3) that enters the nucleus to transactivate promoters of an antiviral gene expression program. Genes that are specifically upregulated by IFNs are collectively called ISGs (IFN-stimulated genes). The kinase PKR is an ISG product acting as a signaling PRR on one hand (see earlier), but its main function in antiviral defense is the inhibition of protein synthesis.PKR has a broad antiviral spectrum.
80. Caspase 1 complex (complex: CASP1) up-regulates the activity of IL1B [extracellular] by cleavage at Asp116 (DNEAYVHdAPVRSLN), Asp27 (DDLFFEAdGPKQMKC).
  Evidence (PMID 1919001; in vitro): IL-1 converting enzyme (ICE) specifically cleaves the human IL-1 beta precursor at two sequence-related sites: Asp27-Gly28 (site 1) and Asp116-Ala117 (site 2). Cleavage at Asp116-Ala117 results in the generation of mature, biologically active IL-1 beta.
81. Caspase 1 complex (complex) up-regulates the activity of IL18 [extracellular] by cleavage at Asp36 (DDENLESdYFGKLES).
  Evidence (PMID 9334240; Homo sapiens, THP-1 cell): We also found two precursor hIL-18 (prohIL-18)-processing activities in the cytosol of THP.1 cells. These activities were blocked separately by the caspase inhibitors Ac-YVAD-CHO and Ac-DEVD-CHO. Further analyses of the partially purified enzymes revealed that one is caspase-1, which cleaves prohIL-18 at the Asp36-Tyr37 site to generate the mature hIL-18, and the other is caspase-3, which cleaves both precursor and mature hIL-18 at Asp71-Ser72 and Asp76-Asn77 to generate biologically inactive products.
82. Unfolded_Proteins (stimulus) up-regulates ERN1 (indirect).
  Evidence (PMID 31226023; Homo sapiens): Besides being activated like PERK via dissociation of GRP78, IRE1 is also activated by direct binding of the unfolded protein to its N-terminal luminal domain
83. Unfolded_Proteins (stimulus) down-regulates HSPA5 (indirect).
  Evidence (PMID 31226023; Homo sapiens): In the stressed ER, protein chaperone GRP78 binds to unfolded proteins and dissociates from the luminal domain of PERK, leading to oligomerization and activation of PERK by autophosphorylation.
84. PARP1 (Poly [ADP-ribose] polymerase 1) [nuclear factor] down-regulates Apoptosis (phenotype) (indirect).
  Evidence (PMID 11907276; Mus musculus): Caspase-3 cleaves parp-1. During cd95-mediated apoptosis proteolytic inactivation of parp-1 by caspases prevents atp depletion and thereby ensures the execution of the apoptotic process
85. ATF4 (Cyclic AMP-dependent transcription factor ATF-4) [nuclear factor] increases the expression of DDIT3 [nuclear factor] by transcriptional regulation.
  Evidence (PMID 31226023; Homo sapiens): ATF4 also induces another bZIP protein C/EBP-homologous protein (CHOP), which is responsible for triggering apoptosis in cells under prolonged ER stress. ATF4 and CHOP further induce growth arrest and DNA damage–inducible protein 34 (GADD34),a regulatory subunit of protein phosphatase 1 (PP1) that dephosphorylates eIF2α. This negative feedback mechanism enables protein synthesis to resume after resolution of ER stress.
86. ATF4 [nuclear factor] increases the expression of PPP1R15A by transcriptional regulation.
  Evidence (PMID 31226023; Homo sapiens): ATF4 also induces another bZIP protein C/EBP-homologous protein (CHOP), which is responsible for triggering apoptosis in cells under prolonged ER stress. ATF4 and CHOP further induce growth arrest and DNA damage–inducible protein 34 (GADD34),a regulatory subunit of protein phosphatase 1 (PP1) that dephosphorylates eIF2α. This negative feedback mechanism enables protein synthesis to resume after resolution of ER stress.
87. KRAS (GTPase KRas) up-regulates RAF1 by binding.
  Evidence (PMID 16293107; Homo sapiens): Among other effectors, active ras binds and activates the raf kinase, iniziating a kinase cascade involving serine phosporylation of mek1/2 (mapkk) and tyrosine and threonine phosphorylation of erk1/2. the raf family of proteins (raf-1, a-raf, and b-raf) is serine/threonine kinases that bind to the effector region of ras-gtp, thus inducing translocation of the protein to the plasma membrane. Once there, raf proteins are activated and phosphorylated by different protein kinases.. Association of ras with the mapk kinase kinase, raf, initiates the raf mek erk map kinase cascade.
88. CREB1 (Cyclic AMP-responsive element-binding protein 1) [nuclear factor] up-regulates Proliferation (phenotype) (indirect).
  Evidence (PMID 20660310; Mus musculus, lung): Beta-catenin/CBP-driven transcription is critical for maintenance of an undifferentiated/proliferative state
89. RAF1 (RAF proto-oncogene serine/threonine-protein kinase) up-regulates MEK1/2 (protein family) by phosphorylation.
  Evidence (PMID 11018021; Homo sapiens; Catalyzes the concomitant phosphorylation of a threonine and a tyrosine residue in a Thr-Glu-Tyr sequence located in MAP kinases.): The best characterized Raf substrates are MEK1 and MEK2. The activation of MEK1/2 by Raf is required to mediate many of the cellular responses to Raf activation, suggesting that MEK1/2 are the dominant Raf effector proteins.
90. MEK1/2 (protein family: MAP2K2, MAP2K1) up-regulates ERK1/2 (protein family) by phosphorylation.
  Evidence (PMID 11971971; Homo sapiens): Mapk1 is phosphorylated by map2k1/mek1 and map2k2/mek2 on thr-185 and tyr-187 in response to external stimuli like insulin or ngf. Both phosphorylations are required for activity.

Genes: 3a, 3b, 6, 7a, 7b, 8a, 8b, 9b, ACE, ACE2, AGT, AGTR1, AGTR2, AKT1, AKT2, AKT3, AP2A2, AP2B1, AP2M1, AP2S1, APAF1, ATF2, ATF4, ATF6, BAD, BAX, BCL2, BCL2L1, BCL2L11, BID, CASP1, CASP3, CASP6, CASP8, CASP9, CCL2, CHUK, CLTA, CLTB, CLTC, CLTCL1, CREB1, CSNK2A1, CTSB, CTSL, CYCS, DDIT3, DDX1, DDX21, E, EGF, EGFR, EIF2AK2, EIF2AK3, EIF2S1, EIF4E, EIF4EBP1, EP300, ERN1, FADD, FAS, FASLG, FLNA, FOS, G3BP1, G3BP2, GRB2, HSPA5, IFIH1, IFITM1, IFITM2, IFITM3, IFITM5, IFNA1, IFNA10, IFNA14, IFNA16, IFNA17, IFNA2, IFNA21, IFNA4, IFNA5, IFNA6, IFNA7, IFNA8, IFNAR1, IFNAR2, IFNB1, IFNK, IFNW1, IKBKB, IKBKE, IKBKG, IL18, IL1B, IL6, IRF3, IRF9, JAK1, JUN, KRAS, LARP4B, M, MAP2K1, MAP2K2, MAP2K3, MAP2K4, MAP2K6, MAP2K7, MAP3K1, MAP3K7, MAPK1, MAPK10, MAPK11, MAPK12, MAPK13, MAPK14, MAPK3, MAPK8, MAPK9, MAS1, MAVS, MCL1, MYD88, N, NFKB1, NFKBIA, NLRP3, ORF4b, PABPC1, PARP1, PI4KB, PIK3CA, PIK3R1, PPP1CC, PPP1R15A, PPP2CA, PRKACA, PYCARD, RACK1, RAF1, RELA, REN, RIGI, RIPK1, S, SACM1L, SDCBP, SERPINE1, SMAD3, SMAD4, SMAD7, SOS1, STAT1, STAT2, STING1, TBK1, TGFB1, TGFB2, TGFB3, TGFBR1, TGFBR2, TICAM1, TLR1, TLR10, TLR2, TLR3, TLR4, TLR5, TLR6, TLR7, TLR8, TLR9, TMPRSS2, TNF, TNFRSF1A, TRADD, TRAF3, TRAF6, TYK2, XBP1, rep